crabp2b (ZFIN:ZDB-GENE-050208-52)
GO-CAM causal activity model. Organism: Danio rerio.

Annotated activities:
- crabp2b acts causally upstream of or within hindbrain morphogenesis [PMID 22619388]
- crabp2b acts causally upstream of or within regulation of retinoic acid receptor signaling pathway [PMID 22619388]